MNXR154379: ACP exchange

Reaction: acyl carrier protein [side 1] = acyl carrier protein [side 2]
Mass and charge balanced. Transport between compartments.
Compounds:
- acyl carrier protein (named as in the source reaction)

The same reaction in each source database:
- BiGG ACPexch (ACP exchange): Acyl carrier protein [mitochondrion] = Acyl carrier protein [cytosol]
- BiGG SK_ACP_c (SK ACP): Acyl carrier protein [model boundary] = Acyl carrier protein [cytosol]
